Published model T_Maritima: Fatty acid synthesis
Organism: Thermotoga maritima MSB8
16 reactions and 6 genes.
The model file names no subsystems; reactions are grouped by the subsystem or pathway that their identifiers have in BiGG, VMH, KEGG or MetaCyc, so a group may be only a fragment of its pathway.

reaction | equation | compartment | EC | gene rule | PMID
C100SN: Fatty acid biosynthesis (n-C10:0) | Acetoacetyl-ACP + 11 H+ + 3 Malonyl-[acyl-carrier protein] + 8 NADPH => 3 acyl carrier protein + 3 CO2 + Decanoyl-ACP (n-C10:0ACP) + 4 H2O + 8 NADP+ | cytoplasm | - | TM_0798 and TM_0802 and (TM_1724 or TM_1169) and TM_0800 and TM_0801 | -
FASC120ACP: Fatty acid biosynthesis (n-C12:0) | Decanoyl-ACP (n-C10:0ACP) + 3 H+ + Malonyl-[acyl-carrier protein] + 2 NADPH => acyl carrier protein + CO2 + Dodecanoyl-ACP (n-C12:0ACP) + H2O + 2 NADP+ | cytoplasm | - | TM_0798 and TM_0802 and (TM_1724 or TM_1169) and TM_0800 and TM_0801 | -
FASC140ACP: Fatty acid biosynthesis (n-C14:0) | Dodecanoyl-ACP (n-C12:0ACP) + 3 H+ + Malonyl-[acyl-carrier protein] + 2 NADPH => acyl carrier protein + CO2 + H2O + Myristoyl-ACP (n-C14:0ACP) + 2 NADP+ | cytoplasm | - | TM_0798 and TM_0802 and (TM_1724 or TM_1169) and TM_0800 and TM_0801 | -
FASC160ACP: Fatty acid biosynthesis (n-C16:0) | 3 H+ + Malonyl-[acyl-carrier protein] + Myristoyl-ACP (n-C14:0ACP) + 2 NADPH => acyl carrier protein + CO2 + H2O + 2 NADP+ + Palmitoyl-ACP (n-C16:0ACP) | cytoplasm | - | TM_0798 and TM_0802 and (TM_1724 or TM_1169) and TM_0800 and TM_0801 | -
FASC180ACP: Fatty acid biosynthesis (n-C18:0) | 3 H+ + Malonyl-[acyl-carrier protein] + 2 NADPH + Palmitoyl-ACP (n-C16:0ACP) => acyl carrier protein + CO2 + H2O + 2 NADP+ + Octadecanoyl-ACP (n-C18:0ACP) | cytoplasm | - | TM_0798 and TM_0802 and (TM_1724 or TM_1169) and TM_0800 and TM_0801 | -
FASC200ACP: Fatty acid biosynthesis (n-C20:0) | 3 H+ + Malonyl-[acyl-carrier protein] + 2 NADPH + Octadecanoyl-ACP (n-C18:0ACP) => acyl carrier protein + eicosanoyl-ACP (n-C20:0) + CO2 + H2O + 2 NADP+ | cytoplasm | - | TM_0798 and TM_0802 and (TM_1724 or TM_1169) and TM_0800 and TM_0801 | -
FASC220ACP: Fatty acid biosynthesis (n-C22:0) | eicosanoyl-ACP (n-C20:0) + 3 H+ + Malonyl-[acyl-carrier protein] + 2 NADPH => acyl carrier protein + docosanoyl-ACP (n-C22:0) + CO2 + H2O + 2 NADP+ | cytoplasm | - | TM_0798 and TM_0802 and (TM_1724 or TM_1169) and TM_0800 and TM_0801 | -
FASC240ACP: Fatty acid biosynthesis (n-C24:0) | docosanoyl-ACP (n-C22:0) + 3 H+ + Malonyl-[acyl-carrier protein] + 2 NADPH => acyl carrier protein + CO2 + H2O + tetracosanoyl-ACP (n-C24:0) + 2 NADP+ | cytoplasm | - | TM_0798 and TM_0802 and (TM_1724 or TM_1169) and TM_0800 and TM_0801 | -
FASC221ACP: Fatty acid biosynthesis (n-C22:1) | eicosanoyl-ACP (n-C20:0) + 2 H+ + Malonyl-[acyl-carrier protein] + NADPH => acyl carrier protein + dosa-11-enoyl-ACP (n-C20:1) + CO2 + H2O + NADP+ | cytoplasm | - | TM_0798 and TM_0802 and (TM_1724 or TM_1169) and TM_0800 and TM_0801 | -
FASC201ACP: Fatty acid biosynthesis (n-C20:1) | 2 H+ + Malonyl-[acyl-carrier protein] + NADPH + Octadecanoyl-ACP (n-C18:0ACP) => acyl carrier protein + cis-eicosa-11-enoyl-[acyl-carrier protein] (n-C20:1) + CO2 + H2O + NADP+ | cytoplasm | - | TM_0798 and TM_0802 and (TM_1724 or TM_1169) and TM_0800 and TM_0801 | -
FASC181ACP: Fatty acid biosynthesis (n-C18:1) | 2 H+ + Malonyl-[acyl-carrier protein] + NADPH + Palmitoyl-ACP (n-C16:0ACP) => acyl carrier protein + CO2 + H2O + NADP+ + cis-octadec-11-enoyl-[acyl-carrier protein] (n-C18:1) | cytoplasm | - | TM_0798 and TM_0802 and (TM_1724 or TM_1169) and TM_0800 and TM_0801 | -
FASC182ACP: Fatty acid biosynthesis (n-C18:2) | H+ + Malonyl-[acyl-carrier protein] + Palmitoyl-ACP (n-C16:0ACP) => acyl carrier protein + CO2 + H2O + Octadecynoyl-ACP (n-C18:2ACP) | cytoplasm | - | TM_0798 and TM_0802 and (TM_1724 or TM_1169) and TM_0800 and TM_0801 | -
KAS_HP2: 3-hydroxy-octadecanoyl-ACP synthesis | 2 H+ + Malonyl-[acyl-carrier protein] + NADPH + Palmitoyl-ACP (n-C16:0ACP) => (R)-3-Hydroxyoctadecanoyl-[acyl-carrier protein] + acyl carrier protein + CO2 + NADP+ | cytoplasm | - | TM_0798 and TM_0802 and (TM_1724 or TM_1169) and TM_0800 and TM_0801 | -
FASC161ACP: Fatty acid biosynthesis (n-C16:1) | 2 H+ + Malonyl-[acyl-carrier protein] + Myristoyl-ACP (n-C14:0ACP) + NADPH => acyl carrier protein + CO2 + H2O + cis-hexadec-9-enoyl-[acyl-carrier protein] (n-C16:1) + NADP+ | cytoplasm | - | TM_0798 and TM_0802 and (TM_1724 or TM_1169) and TM_0800 and TM_0801 | -
KAS_HP: 3-hydroxy-palmetoyl-ACP synthesis | 2 H+ + Malonyl-[acyl-carrier protein] + Myristoyl-ACP (n-C14:0ACP) + NADPH => R-3-hydroxypalmitoyl-[acyl-carrier protein] + acyl carrier protein + CO2 + NADP+ | cytoplasm | - | TM_0798 and TM_0802 and (TM_1724 or TM_1169) and TM_0800 and TM_0801 | -
FASC141ACP: Fatty acid biosynthesis (n-C14:1) | Dodecanoyl-ACP (n-C12:0ACP) + 2 H+ + Malonyl-[acyl-carrier protein] + NADPH => acyl carrier protein + CO2 + H2O + NADP+ + cis-tetradec-7-enoyl-[acyl-carrier protein] (n-C14:1) | cytoplasm | - | TM_0798 and TM_0802 and (TM_1724 or TM_1169) and TM_0800 and TM_0801 | -